Inflammation, apoptosis and cell survival
Multimodal Imaging of Neurometabolic Pathology due to Traumatic Brain Injury. John Darrell Van Horn, et al. Trends Neurosci. 2017 Jan;40(1):39-59. PMC6492940, Figure 5

Cellular death signaling initiates apoptosis via two primary pathways. The primary mechanism is initiated by the activation of caspases, which are cysteine proteases whose action is typically regulated by proteins such as Inhibitor of Apoptosis (IAP) to avoid their improper or excessive activation[]. Caspases are either present in or move to mitochondria, where they induce apoptosis via both intrinsic and extrinsic mechanisms[, ]. Intrinsically, mitochondria become permeable and release cytochrome c (5.1), which forms apoptosomes (multi-protein complexes which initiate caspase activation leading to cell death) (5.2). Extrinsically, cell death is induced by factors which activate a death-inducing signaling complex formed by members of the death receptor family of apoptosis-inducing cellular receptors[]. Caspase activity can be imaged using a fluorescent sensor which consists of two fluorophores (chemical compounds which re-emit photons upon light excitation), namely a monomeric red fluorescent protein (mRFP) and an enhanced green fluorescent protein (eGFP) which are bound to each other by a caspase-sensitive link. As the caspase is activated, the sensor is cleaved, the eGFP translocates to the nucleus and the mRFP remains on the membrane, such that both fluorophores can be imaged using CM[]. In the secondary apoptotic pathway, caspase-independent apoptosis begins with the release of apoptosis-inducing factors (AIFs) (5.4) and of endogenous G (EndoG) (5.5) enzymes which migrate to the nucleus, where they degrade DNA[]. This migration is initiated via externalization of phosphatidyl serine (PS), which under normal circumstances lies on the inner membrane. PS externalization (5.3) precedes many apoptotic events, including membrane permeabilization and AIF activation[]. AIFs initiate their action by binding to chromatin (5.5) and by then causing its peripheral condensation and DNA fragmentation (5.6)[]. The process also involves overactivation of poly (ADP-ribose) polymerase proteins, which can become highly active in cells with DNA damage (5.7), thereby causing ATP storage depletion quicker than recovery can occur, which results in cell death (5.8)[]. Estrogen effects upon the injured brain involve (i) estradiol binding to estrogen receptors (5.9), (ii) phosphoinositide-3-kinase (PI-3K) activation (5.10) and (iii) activation of endogenous NO synthase (eNOS) to convert L-arginine into citrulline (5.11). NO is a by-product of this reaction. Estrogen also contributes to controlling apoptosis post-TBI by increasing B-cell lymphoma 2 (Bcl-2) protein expression (5.12)[]. This prevents the pore forming function of Bcl-2 homology domain 3 (BH-3) proteins (5.13) and the release of other apoptotic factors like bcl-2-like protein (BAX) and Bcl-2 homologous antagonist killer (BAK) (5.14)[]. BAX/BAK downregulation reduces mitochondrion membrane permeabilization (5.15) and cytochrome c activation (5.16)[],[], followed by reduced binding of cytochrome c to apoptotic protease activating factor (APAF) (5.17) and to AIF downregulation (5.18)[]. Upregulation of estrogen results in an inhibitory effect upon GSK-3β, induced by Wnt signaling, via the removal of beta-catenin from the estrogen-receptor α-GSK-3β Beta-catenin complex (5.19) as well as via the activation of survival pathways in neurons[, ]. GSK-3β inhibition causes beta-catenin translocation into the nucleus (5.20), which then coordinates translation via T-cell factors and lymphoid-enhancer binding factors (5.21). Testosterone, conversely, is produced from cholesterol via steriodogenic acute regulatory protein (StAR) (5.22) which is then converted into estradiol through the action of aromatase (5.23)[], which is a key enzyme involved in the biosynthesis of estrogens. TSPO and StAR participate in homeostatic regulation of steroidogenesis, while enhanced expression of TSPO in microglia and astrocytes reflects inflammatory activation of these cells. However,18-kDa translocator protein (TSPO) contributes to this process.

Possible Homo sapiens genes, matched automatically to the figure's text: STAR, GPER1, ENDOG, BAX, APAF1, CTNNB1
